Activation of GPR12 by sphingosine-1-phosphate (Human)
GO-CAM causal activity model. Organism: Homo sapiens.

Steps, upstream to downstream:
1. sphingosine-1-phosphate receptor activity, enabled by GPR12 [PMID 12220620]
   input: GNAS [PMID 36593162]
   occurs in: plasma membrane [PMID 8530049]
   part of: G protein-coupled receptor signaling pathway [PMID 8530049]
   small-molecule activator (+): sphingosine 1-phosphate (located in extracellular region)
   directly positively regulates (+) step 2 (GNAS G protein activity) [PMID 8530049]
2. G protein activity, enabled by GNAS [PMID 10200251]
   occurs in: cytoplasmic side of plasma membrane [PMID 12135370]
   part of: adenylate cyclase-activating G protein-coupled receptor signaling pathway [PMID 39884271]
Other statements:
- extracellular region

Gene products: GNAS, GPR12